Pathway figure: We propose three possible pathways that could lead to liver NKT cell anergy
Paper: Intestinal mucus-derived nanoparticles mediate activation of Wnt/β-catenin signaling plays a role in induction of liver NKT cell anergy. Zhong-Bin Deng, et al. Hepatology. ;57(3):1250-1261. PMC4414328, F8
Automatic matches of the figure's words to Homo sapiens gene names (unchecked): CTNNB1, WNT3A, WNT5A, GSK3B
Automatic matches of the figure's words to Mus musculus gene names (unchecked): Ctnnb1, Wnt3a, Wnt5a

Caption: We propose three possible pathways that could lead to liver NKT cell anergy. (A). Repeated α-GalCer stimulation or PGE2 carried by IDEN leads to induction of Wnt ligands in the liver. Released Wnt 3a and Wnt 5a subsequently bind to liver NKT cells and activate β-catenin mediated TCF/LEF1 activation, which results in induction of NKT cell anergy. (B) Up take of IDEN-PGE2 by hepatic DCs results in activation of the β-catenin mediated pathway which then prevents the secretion of IL-12 induced by TLR stimuli. (c) IDEN-PGE2 could also directly bind to PGE2 receptors and subsequently activate the β-catenin mediated pathway by inactivation of GSK-3β.
